Dextran Sulfate (part 12 of 16)
Mus musculus, Comparative Toxicogenomics Database, MeSH D016264

- [titanium dioxide co-treated with Azoxymethane co-treated with Dextran Sulfate] results in decreased expression of SLC11A1 mRNA (PMID 29950665)
- evodiamine inhibits the reaction [Dextran Sulfate results in increased expression of SLC12A2 protein] (PMID 35362542)
- [titanium dioxide co-treated with Azoxymethane co-treated with Dextran Sulfate] results in decreased expression of SLC12A4 mRNA (PMID 29950665)
- [titanium dioxide co-treated with Azoxymethane co-treated with Dextran Sulfate] results in increased expression of SLC12A7 mRNA (PMID 29950665)
- [titanium dioxide co-treated with Azoxymethane co-treated with Dextran Sulfate] results in increased expression of SLC13A1 mRNA (PMID 29950665)
- [titanium dioxide co-treated with Azoxymethane co-treated with Dextran Sulfate] results in increased expression of SLC13A2 mRNA (PMID 29950665)
- [titanium dioxide co-treated with Azoxymethane co-treated with Dextran Sulfate] results in increased expression of SLC13A5 mRNA (PMID 29950665)
- [titanium dioxide co-treated with Azoxymethane co-treated with Dextran Sulfate] results in decreased expression of SLC15A1 mRNA (PMID 29950665)
- [titanium dioxide co-treated with Azoxymethane co-treated with Dextran Sulfate] results in increased expression of SLC15A4 mRNA (PMID 29950665)
- [titanium dioxide co-treated with Azoxymethane co-treated with Dextran Sulfate] results in decreased expression of SLC16A3 mRNA (PMID 29950665)
- [titanium dioxide co-treated with Azoxymethane co-treated with Dextran Sulfate] results in decreased expression of SLC16A8 mRNA (PMID 29950665)
- [titanium dioxide co-treated with Azoxymethane co-treated with Dextran Sulfate] results in increased expression of SLC17A5 mRNA (PMID 29950665)
- [titanium dioxide co-treated with Azoxymethane co-treated with Dextran Sulfate] results in decreased expression of SLC17A6 mRNA (PMID 29950665)
- [titanium dioxide co-treated with Azoxymethane co-treated with Dextran Sulfate] results in increased expression of SLC17A8 mRNA (PMID 29950665)
- [titanium dioxide co-treated with Azoxymethane co-treated with Dextran Sulfate] results in increased expression of SLC18A1 mRNA (PMID 29950665)
- [titanium dioxide co-treated with Azoxymethane co-treated with Dextran Sulfate] results in decreased expression of SLC1A2 mRNA (PMID 29950665)
- Erianin inhibits the reaction [Dextran Sulfate results in decreased expression of SLC1A5 protein] (PMID 32272095)
- [titanium dioxide co-treated with Azoxymethane co-treated with Dextran Sulfate] results in decreased expression of SLC1A6 mRNA (PMID 29950665)
- [titanium dioxide co-treated with Azoxymethane co-treated with Dextran Sulfate] results in decreased expression of SLC1A7 mRNA (PMID 29950665)
- [titanium dioxide co-treated with Azoxymethane co-treated with Dextran Sulfate] results in increased expression of SLC22A1 mRNA (PMID 29950665)
- evodiamine inhibits the reaction [Dextran Sulfate results in decreased expression of SLC22A18 protein] (PMID 35362542)
- [titanium dioxide co-treated with Azoxymethane co-treated with Dextran Sulfate] results in increased expression of SLC22A18 mRNA (PMID 29950665)
- [titanium dioxide co-treated with Azoxymethane co-treated with Dextran Sulfate] results in increased expression of SLC22A21 mRNA (PMID 29950665)
- [titanium dioxide co-treated with Azoxymethane co-treated with Dextran Sulfate] results in increased expression of SLC22A3 mRNA (PMID 29950665)
- [titanium dioxide co-treated with Azoxymethane co-treated with Dextran Sulfate] affects the expression of SLC22A4 mRNA (PMID 29950665)
- [titanium dioxide co-treated with Azoxymethane co-treated with Dextran Sulfate] results in increased expression of SLC22A5 mRNA (PMID 29950665)
- [titanium dioxide co-treated with Azoxymethane co-treated with Dextran Sulfate] results in increased expression of SLC22A8 mRNA (PMID 29950665)
- [titanium dioxide co-treated with Azoxymethane co-treated with Dextran Sulfate] results in increased expression of SLC25A10 mRNA (PMID 29950665)
- evodiamine inhibits the reaction [Dextran Sulfate results in decreased expression of SLC25A13 protein] (PMID 35362542)
- [titanium dioxide co-treated with Azoxymethane co-treated with Dextran Sulfate] results in decreased expression of SLC25A4 mRNA (PMID 29950665)
- [titanium dioxide co-treated with Azoxymethane co-treated with Dextran Sulfate] results in increased expression of SLC26A1 mRNA (PMID 29950665)
- [titanium dioxide co-treated with Azoxymethane co-treated with Dextran Sulfate] results in increased expression of SLC26A2 mRNA (PMID 29950665)
- [titanium dioxide co-treated with Azoxymethane co-treated with Dextran Sulfate] results in increased expression of SLC26A3 mRNA (PMID 29950665)
- [titanium dioxide co-treated with Azoxymethane co-treated with Dextran Sulfate] results in increased expression of SLC26A7 mRNA (PMID 29950665)
- [titanium dioxide co-treated with Azoxymethane co-treated with Dextran Sulfate] results in decreased expression of SLC26A9 mRNA (PMID 29950665)
- [titanium dioxide co-treated with Azoxymethane co-treated with Dextran Sulfate] results in increased expression of SLC27A1 mRNA (PMID 29950665)
- [titanium dioxide co-treated with Azoxymethane co-treated with Dextran Sulfate] results in increased expression of SLC27A4 mRNA (PMID 29950665)
- [titanium dioxide co-treated with Azoxymethane co-treated with Dextran Sulfate] results in decreased expression of SLC28A3 mRNA (PMID 29950665)
- [titanium dioxide co-treated with Azoxymethane co-treated with Dextran Sulfate] results in decreased expression of SLC29A2 mRNA (PMID 29950665)
- [titanium dioxide co-treated with Azoxymethane co-treated with Dextran Sulfate] results in decreased expression of SLC2A12 mRNA (PMID 29950665)
- [titanium dioxide co-treated with Azoxymethane co-treated with Dextran Sulfate] results in decreased expression of SLC2A3 mRNA (PMID 29950665)
- [titanium dioxide co-treated with Azoxymethane co-treated with Dextran Sulfate] results in increased expression of SLC30A1 mRNA (PMID 29950665)
- [titanium dioxide co-treated with Azoxymethane co-treated with Dextran Sulfate] results in decreased expression of SLC30A2 mRNA (PMID 29950665)
- evodiamine inhibits the reaction [Dextran Sulfate results in decreased expression of SLC30A7 protein] (PMID 35362542)
- [titanium dioxide co-treated with Azoxymethane co-treated with Dextran Sulfate] results in decreased expression of SLC34A2 mRNA (PMID 29950665)
- evodiamine inhibits the reaction [Dextran Sulfate results in increased expression of SLC35A1 protein] (PMID 35362542)
- [titanium dioxide co-treated with Azoxymethane co-treated with Dextran Sulfate] results in increased expression of SLC35A1 mRNA (PMID 29950665)
- [titanium dioxide co-treated with Azoxymethane co-treated with Dextran Sulfate] results in increased expression of SLC35A3 mRNA (PMID 29950665)
- [titanium dioxide co-treated with Azoxymethane co-treated with Dextran Sulfate] results in increased expression of SLC35D1 mRNA (PMID 29950665)
- [titanium dioxide co-treated with Azoxymethane co-treated with Dextran Sulfate] results in increased expression of SLC35D2 mRNA (PMID 29950665)
- [titanium dioxide co-treated with Azoxymethane co-treated with Dextran Sulfate] results in decreased expression of SLC36A1 mRNA (PMID 29950665)
- [titanium dioxide co-treated with Azoxymethane co-treated with Dextran Sulfate] results in decreased expression of SLC39A10 mRNA (PMID 29950665)
- [titanium dioxide co-treated with Azoxymethane co-treated with Dextran Sulfate] results in decreased expression of SLC39A14 mRNA (PMID 29950665)
- [titanium dioxide co-treated with Azoxymethane co-treated with Dextran Sulfate] results in increased expression of SLC39A4 mRNA (PMID 29950665)
- [titanium dioxide co-treated with Azoxymethane co-treated with Dextran Sulfate] results in increased expression of SLC39A5 mRNA (PMID 29950665)
- [titanium dioxide co-treated with Azoxymethane co-treated with Dextran Sulfate] results in decreased expression of SLC39A6 mRNA (PMID 29950665)
- [titanium dioxide co-treated with Azoxymethane co-treated with Dextran Sulfate] results in increased expression of SLC39A8 mRNA (PMID 29950665)
- [titanium dioxide co-treated with Azoxymethane co-treated with Dextran Sulfate] results in increased expression of SLC3A1 mRNA (PMID 29950665)
- [titanium dioxide co-treated with Azoxymethane co-treated with Dextran Sulfate] results in increased expression of SLC40A1 mRNA (PMID 29950665)
- [titanium dioxide co-treated with Azoxymethane co-treated with Dextran Sulfate] results in increased expression of SLC44A3 mRNA (PMID 29950665)
- [titanium dioxide co-treated with Azoxymethane co-treated with Dextran Sulfate] results in increased expression of SLC44A4 mRNA (PMID 29950665)
- [titanium dioxide co-treated with Azoxymethane co-treated with Dextran Sulfate] results in decreased expression of SLC46A1 mRNA (PMID 29950665)
- [titanium dioxide co-treated with Azoxymethane co-treated with Dextran Sulfate] results in increased expression of SLC47A1 mRNA (PMID 29950665)
- [titanium dioxide co-treated with Azoxymethane co-treated with Dextran Sulfate] results in increased expression of SLC47A2 mRNA (PMID 29950665)
- [titanium dioxide co-treated with Azoxymethane co-treated with Dextran Sulfate] results in increased expression of SLC4A1 mRNA (PMID 29950665)
- [titanium dioxide co-treated with Azoxymethane co-treated with Dextran Sulfate] results in increased expression of SLC4A2 mRNA (PMID 29950665)
- evodiamine inhibits the reaction [Dextran Sulfate results in increased expression of SLC4A7 protein] (PMID 35362542)
- [titanium dioxide co-treated with Azoxymethane co-treated with Dextran Sulfate] results in increased expression of SLC4A7 mRNA (PMID 29950665)
- [titanium dioxide co-treated with Azoxymethane co-treated with Dextran Sulfate] results in increased expression of SLC51A mRNA (PMID 29950665)
- [titanium dioxide co-treated with Azoxymethane co-treated with Dextran Sulfate] results in increased expression of SLC51B mRNA (PMID 29950665)
- [titanium dioxide co-treated with Azoxymethane co-treated with Dextran Sulfate] results in increased expression of SLC52A2 mRNA (PMID 29950665)
- [titanium dioxide co-treated with Azoxymethane co-treated with Dextran Sulfate] results in increased expression of SLC5A1 mRNA (PMID 29950665)
- [titanium dioxide co-treated with Azoxymethane co-treated with Dextran Sulfate] results in increased expression of SLC5A11 mRNA (PMID 29950665)
- [titanium dioxide co-treated with Azoxymethane co-treated with Dextran Sulfate] affects the expression of SLC5A3 mRNA (PMID 29950665)
- [titanium dioxide co-treated with Azoxymethane co-treated with Dextran Sulfate] results in increased expression of SLC5A8 mRNA (PMID 29950665)
- [titanium dioxide co-treated with Azoxymethane co-treated with Dextran Sulfate] results in increased expression of SLC5A9 mRNA (PMID 29950665)
- [titanium dioxide co-treated with Azoxymethane co-treated with Dextran Sulfate] results in decreased expression of SLC6A11 mRNA (PMID 29950665)
- [titanium dioxide co-treated with Azoxymethane co-treated with Dextran Sulfate] results in decreased expression of SLC6A12 mRNA (PMID 29950665)
- [titanium dioxide co-treated with Azoxymethane co-treated with Dextran Sulfate] results in increased expression of SLC6A14 mRNA (PMID 29950665)
- [titanium dioxide co-treated with Azoxymethane co-treated with Dextran Sulfate] results in increased expression of SLC6A19 mRNA (PMID 29950665)
- [titanium dioxide co-treated with Azoxymethane co-treated with Dextran Sulfate] results in decreased expression of SLC6A2 mRNA (PMID 29950665)
- [titanium dioxide co-treated with Azoxymethane co-treated with Dextran Sulfate] results in increased expression of SLC6A3 mRNA (PMID 29950665)
- [titanium dioxide co-treated with Azoxymethane co-treated with Dextran Sulfate] results in increased expression of SLC6A6 mRNA (PMID 29950665)
- [titanium dioxide co-treated with Azoxymethane co-treated with Dextran Sulfate] results in increased expression of SLC7A5 mRNA (PMID 29950665)
- [titanium dioxide co-treated with Azoxymethane co-treated with Dextran Sulfate] results in decreased expression of SLC7A6 mRNA (PMID 29950665)
- [titanium dioxide co-treated with Azoxymethane co-treated with Dextran Sulfate] results in increased expression of SLC7A9 mRNA (PMID 29950665)
- [titanium dioxide co-treated with Azoxymethane co-treated with Dextran Sulfate] results in increased expression of SLC8A1 mRNA (PMID 29950665)
- [titanium dioxide co-treated with Azoxymethane co-treated with Dextran Sulfate] results in increased expression of SLC8A3 mRNA (PMID 29950665)
- [titanium dioxide co-treated with Azoxymethane co-treated with Dextran Sulfate] results in increased expression of SLC9A2 mRNA (PMID 29950665)
- [titanium dioxide co-treated with Azoxymethane co-treated with Dextran Sulfate] results in increased expression of SLC9A3 mRNA (PMID 29950665)
- [titanium dioxide co-treated with Azoxymethane co-treated with Dextran Sulfate] results in decreased expression of SLC9A7 mRNA (PMID 29950665)
- [titanium dioxide co-treated with Azoxymethane co-treated with Dextran Sulfate] results in decreased expression of SLCO1A1 mRNA (PMID 29950665)
- [titanium dioxide co-treated with Azoxymethane co-treated with Dextran Sulfate] results in increased expression of SLCO1A4 mRNA (PMID 29950665)
- [titanium dioxide co-treated with Azoxymethane co-treated with Dextran Sulfate] results in increased expression of SLCO1A6 mRNA (PMID 29950665)
- [titanium dioxide co-treated with Azoxymethane co-treated with Dextran Sulfate] results in increased expression of SLCO2B1 mRNA (PMID 29950665)
- [titanium dioxide co-treated with Azoxymethane co-treated with Dextran Sulfate] results in decreased expression of SLCO3A1 mRNA (PMID 29950665)
- evodiamine inhibits the reaction [Dextran Sulfate results in increased expression of SMAD4 protein] (PMID 35362542)
- evodiamine inhibits the reaction [Dextran Sulfate results in increased expression of SMARCB1 protein] (PMID 35362542)
- evodiamine inhibits the reaction [Dextran Sulfate results in increased expression of SMARCE1 protein] (PMID 35362542)
- [titanium dioxide co-treated with Azoxymethane co-treated with Dextran Sulfate] results in decreased expression of SMO mRNA (PMID 29950665)
- [titanium dioxide co-treated with Azoxymethane co-treated with Dextran Sulfate] results in decreased expression of SMOX mRNA (PMID 29950665)
- Fenofibrate promotes the reaction [Dextran Sulfate results in decreased expression of SMPD2 mRNA] (PMID 25035112)
- evodiamine inhibits the reaction [Dextran Sulfate results in increased expression of SMPD3 protein] (PMID 35362542)
- Fenofibrate promotes the reaction [Dextran Sulfate results in decreased expression of SMPD4 mRNA] (PMID 25035112)
- evodiamine inhibits the reaction [Dextran Sulfate results in decreased expression of SMPDL3A protein] (PMID 35362542)
- [Azoxymethane co-treated with Dextran Sulfate] results in increased expression of SNAI1 protein (PMID 34273909)
- evodiamine inhibits the reaction [Dextran Sulfate results in decreased expression of SNRPF protein] (PMID 35362542)
- evodiamine inhibits the reaction [Dextran Sulfate results in decreased expression of SNRPG protein] (PMID 35362542)
- Erianin inhibits the reaction [Dextran Sulfate results in decreased expression of SNX9 protein] (PMID 32272095)
- formononetin inhibits the reaction [Dextran Sulfate results in decreased expression of SOD2 protein] (PMID 39855309)
- [Benzo(a)pyrene co-treated with Dextran Sulfate] results in increased expression of SOX4 mRNA (PMID 26271895)
- [titanium dioxide co-treated with Azoxymethane co-treated with Dextran Sulfate] results in increased expression of SOX9 mRNA (PMID 29950665)
- [titanium dioxide co-treated with Azoxymethane co-treated with Dextran Sulfate] results in decreased expression of SPARC mRNA (PMID 29950665)
- [titanium dioxide co-treated with Azoxymethane co-treated with Dextran Sulfate] results in decreased expression of SPHK1 mRNA (PMID 29950665)
- evodiamine inhibits the reaction [Dextran Sulfate results in increased expression of SPINK1 protein] (PMID 35362542)
- [titanium dioxide co-treated with Azoxymethane co-treated with Dextran Sulfate] results in decreased expression of SPN mRNA (PMID 29950665)
- Qingdai compound inhibits the reaction [Dextran Sulfate results in increased expression of SPP1 mRNA] (PMID 32033881)
- 2-methyl-2H-pyrazole-3-carboxylic acid (2-methyl-4-o-tolylazophenyl)amide inhibits the reaction [[Dextran Sulfate co-treated with alpinetin] results in decreased expression of SQSTM1 protein] (PMID 31676321)
- biochanin A inhibits the reaction [Dextran Sulfate results in increased expression of SQSTM1 protein] (PMID 38648921)
- [Dextran Sulfate co-treated with 6-formylindolo(3,2-b)carbazole] results in decreased expression of SQSTM1 protein (PMID 31676321)
- [Dextran Sulfate co-treated with alpinetin] results in decreased expression of SQSTM1 protein (PMID 31676321)
- [Dextran Sulfate co-treated with Lipopolysaccharides] results in decreased expression of SQSTM1 protein (PMID 27611972)
- [HU 308 co-treated with Dextran Sulfate] affects the expression of SQSTM1 protein (PMID 27611972)
- HU 308 promotes the reaction [[Dextran Sulfate co-treated with Lipopolysaccharides] results in decreased expression of SQSTM1 protein] (PMID 27611972)
- Leucine inhibits the reaction [[Dextran Sulfate co-treated with alpinetin] results in decreased expression of SQSTM1 protein] (PMID 31676321)
- Nicotine promotes the reaction [Dextran Sulfate results in decreased expression of SQSTM1 protein] (PMID 31926917)
- [titanium dioxide co-treated with Azoxymethane co-treated with Dextran Sulfate] results in decreased expression of SRD5A2 mRNA (PMID 29950665)
- [titanium dioxide co-treated with Azoxymethane co-treated with Dextran Sulfate] results in increased expression of SRGAP3 mRNA (PMID 29950665)
- Erianin inhibits the reaction [Dextran Sulfate results in increased expression of SRP9 protein] (PMID 32272095)
- evodiamine inhibits the reaction [Dextran Sulfate results in increased expression of SRRM2 protein] (PMID 35362542)
- evodiamine inhibits the reaction [Dextran Sulfate results in increased expression of SRSF11 protein] (PMID 35362542)
- [titanium dioxide co-treated with Azoxymethane co-treated with Dextran Sulfate] results in increased expression of SSTR1 mRNA (PMID 29950665)
- [titanium dioxide co-treated with Azoxymethane co-treated with Dextran Sulfate] affects the expression of ST3GAL3 mRNA (PMID 29950665)
- evodiamine inhibits the reaction [Dextran Sulfate results in increased expression of ST3GAL6 protein] (PMID 35362542)
- [titanium dioxide co-treated with Azoxymethane co-treated with Dextran Sulfate] results in decreased expression of ST3GAL6 mRNA (PMID 29950665)
- [titanium dioxide co-treated with Azoxymethane co-treated with Dextran Sulfate] results in increased expression of STARD5 mRNA (PMID 29950665)
- evodiamine inhibits the reaction [Dextran Sulfate results in decreased expression of STAT1 protein] (PMID 35362542)
- Qingdai compound inhibits the reaction [Dextran Sulfate results in increased phosphorylation of STAT1 protein] (PMID 31737179)
- 3,3',4,5'-tetrahydroxystilbene inhibits the reaction [Dextran Sulfate results in increased phosphorylation of and results in increased activity of STAT3 protein] (PMID 20155626)
- 7-hydroxyl-1-methylindole-3-acetonitrile inhibits the reaction [Dextran Sulfate results in increased phosphorylation of STAT3 protein] (PMID 36543318)
- [Azoxymethane co-treated with Dextran Sulfate] results in increased phosphorylation of STAT3 protein (PMID 25026504)
- CEP 33779 inhibits the reaction [[Dextran Sulfate co-treated with Azoxymethane] results in increased expression of and results in increased phosphorylation of STAT3 protein] (PMID 22334590)
- [Dextran Sulfate co-treated with Azoxymethane] results in increased expression of and results in increased phosphorylation of STAT3 protein (PMID 22334590)
- Dextran Sulfate results in increased expression of and results in increased phosphorylation of STAT3 protein (PMID 38663798)
- Dextran Sulfate results in increased phosphorylation of and results in increased activity of STAT3 protein (PMID 20155626)
- Erianin inhibits the reaction [Dextran Sulfate results in increased phosphorylation of STAT3 protein] (PMID 32272095)
- fucoxanthin inhibits the reaction [Dextran Sulfate results in increased phosphorylation of STAT3 protein] (PMID 39719254)
- isoliquiritigenin inhibits the reaction [[Azoxymethane co-treated with Dextran Sulfate] results in increased phosphorylation of STAT3 protein] (PMID 25026504)
- Mesalamine inhibits the reaction [Dextran Sulfate results in increased phosphorylation of STAT3 protein] (PMID 36543318)
- nitazoxanide inhibits the reaction [Dextran Sulfate results in increased expression of and results in increased phosphorylation of STAT3 protein] (PMID 38663798)
- Qingdai compound inhibits the reaction [Dextran Sulfate results in increased phosphorylation of STAT3 protein] (PMID 31737179)
- Resveratrol inhibits the reaction [Dextran Sulfate results in increased expression of STAT3 protein] (PMID 26074695)
- Resveratrol inhibits the reaction [Dextran Sulfate results in increased phosphorylation of and results in increased activity of STAT3 protein] (PMID 20155626)
- Resveratrol inhibits the reaction [Dextran Sulfate results in increased phosphorylation of STAT3 protein] (PMID 38437956)
- Sulfasalazine inhibits the reaction [Dextran Sulfate results in increased phosphorylation of STAT3 protein] (PMID 32272095)
- thiamet G promotes the reaction [Dextran Sulfate results in increased phosphorylation of STAT3 protein] (PMID 38437956)
- xianglian pill inhibits the reaction [Dextran Sulfate results in increased expression of STAT3 mRNA] (PMID 33486267)
- [titanium dioxide co-treated with Azoxymethane co-treated with Dextran Sulfate] results in decreased expression of STEAP1 mRNA (PMID 29950665)
- [titanium dioxide co-treated with Azoxymethane co-treated with Dextran Sulfate] results in decreased expression of STEAP2 mRNA (PMID 29950665)
- [titanium dioxide co-treated with Azoxymethane co-treated with Dextran Sulfate] results in increased expression of STIM1 mRNA (PMID 29950665)
- [titanium dioxide co-treated with Azoxymethane co-treated with Dextran Sulfate] results in decreased expression of STX1A mRNA (PMID 29950665)
- Erianin inhibits the reaction [Dextran Sulfate results in decreased expression of SUB1 protein] (PMID 32272095)
- [titanium dioxide co-treated with Azoxymethane co-treated with Dextran Sulfate] results in increased expression of SUCLG2 mRNA (PMID 29950665)
- [titanium dioxide co-treated with Azoxymethane co-treated with Dextran Sulfate] results in increased expression of SULT1A1 mRNA (PMID 29950665)
- [titanium dioxide co-treated with Azoxymethane co-treated with Dextran Sulfate] results in increased expression of SULT1B1 mRNA (PMID 29950665)
- [titanium dioxide co-treated with Azoxymethane co-treated with Dextran Sulfate] results in increased expression of SULT1C2 mRNA (PMID 29950665)
- evodiamine inhibits the reaction [Dextran Sulfate results in increased expression of SUN1 protein] (PMID 35362542)
- Erianin inhibits the reaction [Dextran Sulfate results in decreased expression of SUOX protein] (PMID 32272095)
- evodiamine inhibits the reaction [Dextran Sulfate results in increased expression of SUSD2 protein] (PMID 35362542)
- 2-methyl-2H-pyrazole-3-carboxylic acid (2-methyl-4-o-tolylazophenyl)amide inhibits the reaction [alpinetin inhibits the reaction [Dextran Sulfate results in increased expression of SUV39H1 protein]] (PMID 31676321)
- alpinetin inhibits the reaction [Dextran Sulfate results in increased expression of SUV39H1 protein] (PMID 31676321)
- evodiamine inhibits the reaction [Dextran Sulfate results in increased expression of SYNE2 protein] (PMID 35362542)
- evodiamine inhibits the reaction [Dextran Sulfate results in increased expression of SYVN1 protein] (PMID 35362542)
- [titanium dioxide co-treated with Azoxymethane co-treated with Dextran Sulfate] results in decreased expression of TAAR4 mRNA (PMID 29950665)
- [titanium dioxide co-treated with Azoxymethane co-treated with Dextran Sulfate] results in increased expression of TAAR5 mRNA (PMID 29950665)
- [titanium dioxide co-treated with Azoxymethane co-treated with Dextran Sulfate] results in decreased expression of TAAR7B mRNA (PMID 29950665)
- [titanium dioxide co-treated with Azoxymethane co-treated with Dextran Sulfate] results in decreased expression of TAAR7F mRNA (PMID 29950665)
- [titanium dioxide co-treated with Azoxymethane co-treated with Dextran Sulfate] results in decreased expression of TAC1 mRNA (PMID 29950665)
- TACR1 protein affects the susceptibility to Dextran Sulfate (PMID 20889569)
- [titanium dioxide co-treated with Azoxymethane co-treated with Dextran Sulfate] results in decreased expression of TACR1 mRNA (PMID 29950665)
- [titanium dioxide co-treated with Azoxymethane co-treated with Dextran Sulfate] results in increased expression of TACR2 mRNA (PMID 29950665)
- [titanium dioxide co-treated with Azoxymethane co-treated with Dextran Sulfate] results in decreased expression of TAGAP mRNA (PMID 29950665)
- [Dextran Sulfate co-treated with bisphenol A] results in decreased expression of TAGLN protein (PMID 35999755)
- [Dextran Sulfate co-treated with bisphenol A] results in decreased expression of TAGLN2 protein (PMID 35999755)
- evodiamine inhibits the reaction [Dextran Sulfate results in decreased expression of TAP1 protein] (PMID 35362542)
- [titanium dioxide co-treated with Azoxymethane co-treated with Dextran Sulfate] results in decreased expression of TAP1 mRNA (PMID 29950665)
- [titanium dioxide co-treated with Azoxymethane co-treated with Dextran Sulfate] affects the expression of TAS1R2 mRNA (PMID 29950665)
- [titanium dioxide co-treated with Azoxymethane co-treated with Dextran Sulfate] results in increased expression of TAS1R3 mRNA (PMID 29950665)
- [titanium dioxide co-treated with Azoxymethane co-treated with Dextran Sulfate] results in decreased expression of TAS2R103 mRNA (PMID 29950665)
- [titanium dioxide co-treated with Azoxymethane co-treated with Dextran Sulfate] results in increased expression of TAS2R109 mRNA (PMID 29950665)
- [titanium dioxide co-treated with Azoxymethane co-treated with Dextran Sulfate] results in decreased expression of TAS2R118 mRNA (PMID 29950665)
- [titanium dioxide co-treated with Azoxymethane co-treated with Dextran Sulfate] results in increased expression of TAS2R131 mRNA (PMID 29950665)
- [titanium dioxide co-treated with Azoxymethane co-treated with Dextran Sulfate] results in decreased expression of TAS2R137 mRNA (PMID 29950665)
- Erianin inhibits the reaction [Dextran Sulfate results in decreased expression of TBC1D15 protein] (PMID 32272095)
- evodiamine inhibits the reaction [Dextran Sulfate results in increased expression of TBL2 protein] (PMID 35362542)
- Qingdai compound inhibits the reaction [Dextran Sulfate results in increased expression of TBX21 mRNA] (PMID 31737179)
- [titanium dioxide co-treated with Azoxymethane co-treated with Dextran Sulfate] results in decreased expression of TBXAS1 mRNA (PMID 29950665)
- Erianin inhibits the reaction [Dextran Sulfate results in increased expression of TCAF2 protein] (PMID 32272095)
- [titanium dioxide co-treated with Azoxymethane co-treated with Dextran Sulfate] results in decreased expression of TCAP mRNA (PMID 29950665)
- celastrol inhibits the reaction [[Dextran Sulfate co-treated with Azoxymethane] results in increased expression of TCF7 mRNA] (PMID 31715269)
- [Dextran Sulfate co-treated with Azoxymethane] results in increased expression of TCF7 mRNA (PMID 31715269)
- [Azoxymethane co-treated with Dextran Sulfate] results in increased expression of TGFB1 protein (PMID 25026504)
- [Dietary Fats co-treated with Dextran Sulfate] results in increased expression of TGFB1 protein (PMID 35439472)
- isoliquiritigenin inhibits the reaction [[Azoxymethane co-treated with Dextran Sulfate] results in increased expression of TGFB1 protein] (PMID 25026504)
- obeticholic acid inhibits the reaction [[Dietary Fats co-treated with Dextran Sulfate] results in increased expression of TGFB1 protein] (PMID 35439472)
- Resveratrol inhibits the reaction [Dextran Sulfate results in decreased expression of TGFB1 protein] (PMID 26074695)
- [titanium dioxide co-treated with Azoxymethane co-treated with Dextran Sulfate] results in decreased expression of TGFB3 mRNA (PMID 29950665)
- evodiamine inhibits the reaction [Dextran Sulfate results in increased expression of TGM3 protein] (PMID 35362542)
- Erianin inhibits the reaction [Dextran Sulfate results in increased expression of TGTP1 protein] (PMID 32272095)
- [titanium dioxide co-treated with Azoxymethane co-treated with Dextran Sulfate] results in decreased expression of THBD mRNA (PMID 29950665)
